cellulose degradation II (fungi)

6 reactions in ModelSEED biochemistry, ordered through shared intermediates.

1. cellulosin AP (rxn23764): CELLULOSE <=> Cellodextrins. EC 3.2.1.4
2. 4-beta-D-glucan cellobiohydrolase (non-reducing end) (rxn18004): H2O + Cellodextrins <=> beta-Cellobiose. EC 3.2.1.91
3. cellobiose glucohydrolase (rxn15007): H2O + beta-Cellobiose <=> 2 beta-D-Glucose. EC 3.2.1.21; dG'0 -2.4 +/- 0.6 kcal/mol (openTECR)
4. unnamed reaction (rxn41814): H2O + CELLULOSE <=> 2 Cellodextrins. EC 3.2.1.4
5. unnamed reaction (rxn45962): H2O + Cellodextrins <=> 2 beta-Cellobiose. EC 3.2.1.176, 3.2.1.91
6. unnamed reaction (rxn45870): H2O + beta-Cellobiose => 2 D-Glucose. dG'0 -2.4 +/- 0.6 kcal/mol (openTECR)

Classes: Cellulose Degradation; Polysaccharide Degradation; Polymeric Compound Degradation; Carbohydrate Degradation; Degradation/Utilization/Assimilation